Curated chemical-gene interactions, Comparative Toxicogenomics Database
Organism: Danio rerio

The compound affects the expression of mRNA:
- atp2a2a, baxa, bcl2a, cacna1c, casp3a, mapk14a, myh6, ryr2b, tnnc1a (PMID 31975431)

The compound results in decreased expression of mRNA:
- gata4, nkx2-5, tbx5a (PMID 30639578)
- cdk1 (PMID 32598336)

The compound results in increased expression of mRNA:
- casp3a (PMID 30639578)

Effects on cell and tissue processes:
- the compound results in increased negative regulation of heart contraction, in Heart (PMID 31975431)
- the compound results in increased negative regulation of heart rate, in Heart (PMID 31975431)
- the compound results in increased positive regulation of apoptotic process, in Embryo, Nonmammalian, Brain (PMID 30639578)
- the compound results in increased positive regulation of apoptotic process, in Heart (PMID 31975431)

Compound: Aconitine (MeSH D000157)
